Relations of Homo sapiens AMHR2 in Comparative Toxicogenomics Database, through Pathway Commons
Gene-to-gene relations here were derived automatically, often by joining two papers through a shared chemical. They need not mean that one gene acts on the other.

AMHR2 has its expression controlled by BMP4 [PMID 34480604]; EGF [PMID 34480604]; FGF1 [PMID 34480604]; FGF2 [PMID 34480604]; FGF9 [PMID 34480604]; HGF [PMID 34480604]; INHBA [PMID 34480604]; WNT3A [PMID 34480604].
AMHR2 is affected by 2,3,7,8-tetrachlorodibenzodioxine [PMID 11007951, 33387578]; 2-naphthylamine [PMID 18247414]; 5-aza-2'-deoxycytidine [PMID 23300844]; CHIR 99021 [PMID 34480604]; L-ascorbic acid [PMID 34480604]; L-ascorbic acid 2-phosphate [PMID 34480604]; N(alpha)-methyl-L-tryptophan [PMID 31054353]; Nicotine [PMID 18247414]; Resveratrol [PMID 23557933]; XAV939 [PMID 34480604]; aldehyde [PMID 25014914]; aristolochic acid A [PMID 33212167]; arotinoid acid [PMID 34480604]; benzo[a]pyrene [PMID 18247414]; bis(2-ethylhexyl) phthalate [PMID 31163220]; butanal [PMID 26079696]; cisplatin [PMID 23300844, 27392435]; cortisol [PMID 34480604]; cycloheximide [PMID 11007951]; cyclosporin A [PMID 33631201]; niclosamide [PMID 36318118]; pentanal [PMID 26079696]; propanal [PMID 26079696]; silicon dioxide [PMID 25895662]; sunitinib [PMID 31533062].